Organism: Salmonella enteritidis PT4 (strain P125109)

Member: Ureidoglycolate lyase, gene allA (SEN0496), UniProt B5QUS9, EC 4.3.2.3
  (S)-ureidoglycolate = urea + glyoxylate [RHEA:11304]
  Cofactors: Ni(2+)
  Evidence for the pathway: by sequence model

Sub-pathway: allantoate from (S)-allantoin
Step 1 of 1: Allantoinase, gene allB (SEN0504), UniProt B5QUT6, EC 3.5.2.5
  (S)-allantoin + H2O = allantoate + H(+) [RHEA:17029]
  Cofactors: Zn(2+)
  Evidence for the pathway: by sequence model

Pathway: (S)-allantoin degradation (nitrogen metabolism) in Salmonella enteritidis PT4 (strain P125109).
